Organism: Halorhodospira halophila (strain DSM 244 / SL1) (Ectothiorhodospira halophila (strain DSM 244 / SL1))

Sub-pathway: O-succinyl-L-homoserine from L-homoserine
Step 1 of 1: Homoserine O-succinyltransferase, gene metXS (Hhal_0949), UniProt A1WVL3, EC 2.3.1.46
  L-homoserine + succinyl-CoA = O-succinyl-L-homoserine + CoA [RHEA:22008]
  Location: Cytoplasm
  Evidence for the pathway: by sequence model

Pathway: L-methionine biosynthesis via de novo pathway (amino-acid biosynthesis) in Halorhodospira halophila (strain DSM 244 / SL1) (Ectothiorhodospira halophila (strain DSM 244 / SL1)).
